MNXR146631: UDP-MurNac-tripeptide synthetase

Reaction: L-lysine + ATP + UDP-N-acetyl-alpha-D-muramoyl-L-alanyl-D-glutamate = ADP + UDP-N-acetylmuramoyl-L-alanyl-alpha-D-glutamyl-L-lysine + phosphate + H2O
Not balanced or not checked.
Compounds:
- L-lysine (MNXM1364268; chebi:32551), C6H15N2O2, charge 1, SMILES [NH3+]CCCC[C@H]([NH3+])C(=O)[O-]
- ATP (MNXM3; chebi:30616), C10H12N5O13P3, charge -4, SMILES NC1=NC=NC2=C1N=CN2[C@@H]1O[C@H](COP(=O)([O-])OP(=O)([O-])OP(=O)([O-])[O-])[C@@H](O)[C@H]1O
- UDP-N-acetyl-alpha-D-muramoyl-L-alanyl-D-glutamate (MNXM741611; chebi:83900), C28H39N5O23P2, charge -4, SMILES CC(=O)N[C@H]1[C@@H](OP(=O)([O-])OP(=O)([O-])OC[C@H]2O[C@@H](N3C=CC(=O)NC3=O)[C@H](O)[C@@H]2O)O[C@H](CO)[C@@H](O)[C@@H]1O[C@H](C)C(=O)N[C@@H](C)C(=O)N[C@H](CCC(=O)[O-])C(=O)[O-]
- ADP (MNXM40333; chebi:456216), C10H12N5O10P2, charge -3, SMILES NC1=NC=NC2=C1N=CN2[C@@H]1O[C@H](COP(=O)([O-])OP(=O)([O-])[O-])[C@@H](O)[C@H]1O
- UDP-N-acetylmuramoyl-L-alanyl-alpha-D-glutamyl-L-lysine (MNXM739165; keggC:C04700), C34H55N7O24P2, charge 0, SMILES CC(=O)N[C@H]1[C@@H](OP(=O)(O)OP(=O)(O)OC[C@H]2O[C@@H](N3C=CC(=O)NC3=O)[C@H](O)[C@@H]2O)O[C@H](CO)[C@@H](O)[C@@H]1OC(C)C(=O)N[C@@H](C)C(=O)N[C@H](CCC(=O)O)C(=O)N[C@@H](CCCCN)C(=O)O
- phosphate (MNXM9; chebi:43474), HO4P, charge -2, SMILES [H]OP(=O)([O-])[O-]
- H2O (WATER; mnx:WATER), H2O, charge 0, SMILES [H]O[H]

The same reaction in each source database:
- ModelSEED rxn11253 (UDP-MurNac-tripeptide synthetase; rll_265): ATP + L-Lysine + UDP-N-acetylmuramoyl-L-alanyl-D-glutamate = H2O + ADP + Phosphate + UDP-N-acetylmuramoyl-L-alanyl-D-glutamyl-L-lysine
